Griseofulvin
Mus musculus, Comparative Toxicogenomics Database, MeSH D006118

Griseofulvin affects the expression of mRNA:
- Alas1, Anxa3, Cbr1, Ccl9, Cd14, Cd24a, Col4a1, Cyp1a2, Cyp2a4, Cyp2b10, Cyp2b13, Cyp2b9, Cyp2c29, Cyp3a11, Cyp3a25, Eln, Fstl1, Gadd45b, Gstm2, Ier3, Igfbp2, Iqgap1, Itgb2, Lilrb4a, Lpl, Npdc1, Papss2, Pf4, Por, Ppl, Scd2, Soat1, Spp1, Tgm2, Tm4sf4, Tmsb10, Tmsb4x, Ugdh, Ugt1a1, Vcam1, Wnt3a, Ybx3 (PMID 12735108)

Griseofulvin results in increased expression of mRNA:
- Anxa2, Anxa5, Anxa6, Col1a1, Col3a1, Cstb, Ly6d, Mt1, Nqo1, S100a6 (PMID 12735108)
- Ppard, Pparg, Rara, Rarb, Rarg (PMID 9548566)
- Alas1, Fech, Hmox1 (PMID 10215191)
- Abcb1a, Abcb4 (PMID 8707270)
- Krt18, Krt8 (PMID 10952237)
- Cyp2a5 (PMID 11038160)
- Lamb2 (PMID 1573853)
- Mapt (PMID 10051481)

Griseofulvin results in decreased expression of mRNA:
- Adrb3, Cyp4a10, Cyp4a14, Cyp7b1, Fabp1, G0s2, Hsd3b4, Igf1, Igfals, Inhbc (PMID 12735108)
- Ppara, Rxra, Rxrg (PMID 9548566)

Griseofulvin results in increased expression of protein:
- Areg, Btc, Ereg (PMID 19267999)
- Krt18, Krt8 (PMID 10952237)
- Cyp2a5 (PMID 9698299)
- Hmox1 (PMID 15793285)
- Mapt (PMID 10051481)

Griseofulvin results in increased activity of protein:
- Alas1 (PMID 24523661)
- Cyp2a5 (PMID 11038160)
- Hmox1 (PMID 16309571)

Griseofulvin results in decreased expression of protein:
- Lamb1, Lamb2 (PMID 1573853)

Griseofulvin results in increased cleavage of protein:
- Casp3 (PMID 25412316)

Griseofulvin results in decreased activity of protein:
- Fech (PMID 15078340)

Griseofulvin results in increased phosphorylation of protein:
- Krt8 (PMID 20643122)

Griseofulvin results in increased expression of mRNA alternative form:
- Mapt (PMID 10051481)

Griseofulvin affects the localization of protein:
- Vcl (PMID 25412316)

Interactions in context:
- 6-hydroxy-2,5,7,8-tetramethylchroman-2-carboxylic acid inhibits the reaction [Griseofulvin results in increased activity of ALAS1 protein] (PMID 24523661)
- [Ascorbic Acid co-treated with 6-hydroxy-2,5,7,8-tetramethylchroman-2-carboxylic acid] inhibits the reaction [Griseofulvin results in increased activity of ALAS1 protein] (PMID 24523661)
- Ascorbic Acid inhibits the reaction [Griseofulvin results in increased activity of ALAS1 protein] (PMID 24523661)
- Melatonin inhibits the reaction [Griseofulvin results in increased activity of ALAS1 protein] (PMID 24523661)
- [Griseofulvin results in decreased activity of FECH protein] which results in decreased uptake of Iron (PMID 15078340)
- heme arginate inhibits the reaction [[Griseofulvin results in decreased activity of FECH protein] which results in decreased uptake of Iron] (PMID 15078340)

Effects on cell and tissue processes:
- Griseofulvin inhibits the reaction [[9-cis-retinal results in increased cellular response to high light intensity] which results in increased cell death], in Photoreceptor Cells, Cell Line (PMID 24519941)
- Griseofulvin results in increased cell death, in Neurons, Cell Line, Tumor (PMID 25412316)
- Griseofulvin results in increased centrosome separation, in Neurons, Cell Line, Tumor (PMID 25412316)
- [Griseofulvin results in increased centrosome separation] which results in increased Golgi disassembly, in Neurons, Cell Line, Tumor (PMID 25412316)
- [Griseofulvin results in increased centrosome separation] which results in increased mitotic cell cycle process, in Neurons, Cell Line, Tumor (PMID 25412316)
- [6-hydroxy-2,5,7,8-tetramethylchroman-2-carboxylic acid co-treated with Ascorbic Acid] inhibits the reaction [Griseofulvin results in increased lipid catabolic process], in Liver (PMID 24523661)
- 6-hydroxy-2,5,7,8-tetramethylchroman-2-carboxylic acid inhibits the reaction [Griseofulvin results in increased lipid catabolic process], in Liver (PMID 24523661)
- Ascorbic Acid inhibits the reaction [Griseofulvin results in increased lipid catabolic process], in Liver (PMID 24523661)
- caffeic acid inhibits the reaction [Griseofulvin results in increased lipid catabolic process], in Liver (PMID 24523661)
- Chlorogenic Acid inhibits the reaction [Griseofulvin results in increased lipid catabolic process], in Liver (PMID 24523661)
- Ellagic Acid inhibits the reaction [Griseofulvin results in increased lipid catabolic process], in Liver (PMID 24523661)
- ferulic acid inhibits the reaction [Griseofulvin results in increased lipid catabolic process], in Liver (PMID 24523661)
- Gallic Acid inhibits the reaction [Griseofulvin results in increased lipid catabolic process], in Liver (PMID 24523661)
- Griseofulvin results in increased lipid catabolic process, in Liver (PMID 24523661)
- Quercetin inhibits the reaction [Griseofulvin results in increased lipid catabolic process], in Liver (PMID 24523661)
- Griseofulvin results in decreased neuron projection extension, in Neurons, Cell Line, Tumor (PMID 25412316)
- [Griseofulvin results in decreased neuron projection extension] which affects the localization of VCL protein, in Neurons, Cell Line, Tumor (PMID 25412316)
